microRNA: hsa-miR-545-5p
Species: Mus musculus
Database: miRTarBase
Content: experimentally tested microRNA to target interactions; genes are those of the organism named

Weak evidence from HITS-CLIP聽, PMID 24038734 (1):
Igfbp4
